Pla2g4d (MGI:MGI:1925640)
GO-CAM causal activity model. Organism: Mus musculus.

Annotated activities:
- Pla2g4d has A2-type glycerophospholipase activity [PMID 15866882]
Other statements:
- Pla2g4d (located in cytoplasm) [PMID 15866882]